Possible Homo sapiens genes, matched automatically to the figure's text: HGF, GAB2, STAT3, MTOR

Caption: High-scoring drug combinations predicted by the model and their potential synergistic mechanisms. (A) The Pictilisib + Crizotinib combination exhibits complementary biological processes in a breast cancer model: Pictilisib blocks the PI3K/AKT/mTOR signaling pathway, while Crizotinib inhibits MET-mediated bypass activation, thereby severing compensatory survival signals in tumor cells. (B) The combination of PI3K inhibitor Pictillisib and HDAC inhibitor Entinostat simultaneously reduces survival signaling and reverses apoptosis inhibition
Paper: DeepDrugs: a mechanism-aware tri-linear attention framework for synergistic drug-combination prediction. Gaojia Xin, et al. Brief Bioinform. 2026 Mar;27(2). PMC13122632, F7
Pathway figure: High-scoring drug combinations predicted by the model and their potential synergistic mechanisms
